25-substituted-cholesteryl beta-D-glucoside (cpd38224) in ModelSEED biochemistry

formula C32H53O6R, charge 0; SMILES *C(C)CCC[C@@H](C)[C@H]1CC[C@H]2[C@@H]3CC=C4C[C@@H](O[C@@H]5O[C@H](CO)[C@@H](O)[C@H](O)[C@H]5O)CC[C@]4(C)[C@H]3CC[C@]12C

Synonyms: beta-D-glucosyl-3-O-25-acyl-27-norcholesterol

ChEBI 142576

Formed in:
- 25-substituted-cholesterol + beta-D-glucosyl-(1<->1')-N-hexadecanoylsphing-4-enine <=> sphing-4-enine-16-ceramide + 25-substituted-cholesteryl beta-D-glucoside (rxn54443)
Consumed in:
- H2O + 25-substituted-cholesteryl beta-D-glucoside <=> D-Glucose + 25-substituted-cholesterol (rxn54444)